Caption: Polyamine degradation pathway under normal conditions. SPM and SPD are converted to N1-acetylspermine and N1-acetylspermidine, respectively, via the enzymatic activity of SSAT. N1-acetylpolyamine oxidase (APAO) preferentially catalyzes the oxidation of N1-acetylspermine and N1-acetylspermidine to SPD and putrescine, respectively. This degradation process produces non-toxic 3-acetamidopropanal. Abbreviations: SPM, spermine; SPD, spermidine; SSAT, spermidine/spermine N-(1)-acetyltransferase; APAO, N1-acetylpolyamine oxidase.
Paper: Changes in Whole Blood Polyamine Levels and Their Background in Age-Related Diseases and Healthy Longevity. Kuniyasu Soda, et al. Biomedicines. 2023 Oct;11(10). PMC10604715, F2
Pathway figure: Polyamine degradation pathway under normal conditions
